PI3K signaling in neural aging and disease
The Phosphatidylinositol 3-Kinase/mTor Pathway as a Therapeutic Target for Brain Aging and Neurodegeneration. David Heras-Sandoval, et al. Pharmaceuticals (Basel). 2011 Aug;4(8):1070-1087. PMC4058660, F2

Candidate Homo sapiens genes, from OCR of the figure and alias matching: AR, GSK3B, MTOR
